Receptor: TACR1
Organism: Homo sapiens
Protein name: Substance-P receptor

Ligands in cell-cell communication lists:
- TAC1 (Protachykinin-1): listed by Baccin 2019 (via LIANA), CellChatDB (via LIANA), CellChatDB v2, CellPhoneDB v5, CellTalkDB, Cellinker (via LIANA), ConnectomeDB2025, EMBRACE (via LIANA), Guide to Pharmacology (via LIANA), LIANA consensus, LRdb, NeuronChatDB, NicheNet v1, NicheNet v2, OmniPath ligrecextra, Pavlicev 2017, Ramilowski 2015, connectomeDB2020, iTALK; TAC signalling; secreted signaling; KEGG: hsa04080; Signaling by Tachykinins; ligand-receptor; Neuropeptide; secreted ligand; literature supported; stimulation; PMID 7557266, 12548712, 11786503, 8985159, 1311270, 9190866, 8702757, 15265501, 34878828, 34711980, 23597562, 37973972, 20937248
- TAC3 (Tachykinin-3): listed by Baccin 2019 (via LIANA), CellPhoneDB v5, CellTalkDB, Cellinker (via LIANA), ConnectomeDB2025, EMBRACE (via LIANA), Guide to Pharmacology (via LIANA), LIANA consensus, LRdb, NicheNet v1, NicheNet v2, OmniPath ligrecextra, Pavlicev 2017, Ramilowski 2015, connectomeDB2020, iTALK; Signaling by Tachykinins; ligand-receptor; secreted ligand; literature supported; stimulation; PMID 8925404, 9190866, 12727971
- TAC4 (Tachykinin-4): listed by CellChatDB (via LIANA), CellChatDB v2, CellTalkDB, Cellinker (via LIANA), ConnectomeDB2025, LIANA consensus, LRdb, NicheNet v1, NicheNet v2, OmniPath ligrecextra, Ramilowski 2015, connectomeDB2020, iTALK; TAC signalling; secreted signaling; KEGG: hsa04080; secreted ligand; literature supported; stimulation; PMID 11786503, 11062498, 15224188
- (-)-Morphine: listed by MetaLinksDB; metabolite activation; score 904
- AGT (Angiotensinogen): listed by NicheNet v1; predicted
- ANXA1 (Annexin A1): listed by NicheNet v1; predicted
- APP (Amyloid-beta precursor protein): listed by NicheNet v1; predicted
- AVP (Vasopressin-neurophysin 2-copeptin): listed by NicheNet v1; predicted
- CCK (Cholecystokinin): listed by NicheNet v1; predicted
- Capsaicin: listed by MetaLinksDB; metabolite inhibition; score 926; metabolite activation
- EDN1 (Endothelin-1): listed by NicheNet v1; predicted
- EDN2 (Endothelin-2): listed by NicheNet v1; predicted
- EDN3 (Endothelin-3): listed by NicheNet v1; predicted
- F2 (Prothrombin): listed by NicheNet v1; predicted
- GAST (Gastrin): listed by NicheNet v1; predicted
- GCG (Pro-glucagon): listed by NicheNet v1; predicted
- GHRL (Appetite-regulating hormone): listed by NicheNet v1; predicted
- GNRH1 (Progonadoliberin-1): listed by NicheNet v1; predicted
- GRP (Gastrin-releasing peptide): listed by NicheNet v1; predicted
- HCRT (Hypocretin neuropeptide precursor): listed by NicheNet v1; predicted
- KISS1 (Metastasis-suppressor KiSS-1): listed by NicheNet v1; predicted
- KNG1 (Kininogen-1): listed by NicheNet v1; predicted
- NMB (Neuromedin-B): listed by NicheNet v1; predicted
- NMS (Neuromedin-S): listed by NicheNet v1; predicted
- NMU (Neuromedin-U): listed by NicheNet v1; predicted
- NPFF (Pro-FMRFamide-related neuropeptide FF): listed by NicheNet v1; predicted
- NPS (Neuropeptide S): listed by NicheNet v1; predicted
- NTS (Neurotensin/neuromedin N): listed by NicheNet v1; predicted
- OXT (Oxytocin-neurophysin 1 proprotein): listed by NicheNet v1; predicted
- PMCH (Pro-MCH): listed by NicheNet v1; predicted
- PROK1 (Prokineticin-1): listed by NicheNet v1; predicted
- PROK2 (Prokineticin-2): listed by NicheNet v1; predicted
- QRFP (Orexigenic neuropeptide QRFP): listed by NicheNet v1; predicted
- SAA1 (Serum amyloid A-1 protein): listed by NicheNet v1; predicted
- TRH (Pro-thyrotropin-releasing hormone): listed by NicheNet v1; predicted
- UTS2 (Urotensin-2): listed by NicheNet v1; predicted
- UTS2B (Urotensin-2B): listed by NicheNet v1; predicted
- XCL1 (Lymphotactin): listed by NicheNet v1; predicted
- XCL2 (Cytokine SCM-1 beta): listed by NicheNet v1; predicted